adenylyl-molybdopterin:molybdate molybdate transferase (AMP-forming)
KEGG reaction R09735

Equation:
Adenylated molybdopterin + Molybdate <=> Molybdoenzyme molybdenum cofactor + AMP + H2O

Compounds:
* H2O (C00001, H2O)
* AMP (C00020, C10H14N5O7P)
* Molybdate (C06232, H2MoO4)
* Molybdoenzyme molybdenum cofactor (C18237, C10H12MoN5O8PS2)
* Adenylated molybdopterin (C19848, C20H26N10O12P2S2)

Substrate-product pairs:
* Molybdoenzyme molybdenum cofactor / Adenylated molybdopterin (RC03462)

Pathways:
* Folate biosynthesis (map00790)
* Metabolic pathways (map01100)
* Biosynthesis of cofactors (map01240)

Modules:
* Molybdenum cofactor biosynthesis, GTP => molybdenum cofactor (M00880)

Enzymes:
* molybdopterin molybdotransferase (EC 2.10.1.1)

Orthologs:
* molybdopterin molybdotransferase (moeA, K03750): E. coli moeA
* gephyrin (GPHN, K15376): human GPHN; Arabidopsis B73

Cross-references:
* RHEA: 35050
